Ligand: [18F]FEPPG
Type: synthetic organic

Targets:
Peptide transporter 1 [SLC15A1] (human; PMID 32024310)
Peptide transporter 2 [SLC15A2] (human; PMID 32024310)